SynGO synapse annotation of Cadm1
GO-CAM causal activity model. Organism: Mus musculus.
Rationale: Approximately 30% of the total SynCAM 1 protein that is present in synaptic membranes is present in the presynaptic membrane. A larger fraction of the protein is postsynaptically localized. 22/6/2017 Pim - The "intergral component of ..." part of the selected term was derived from the transmembrane domain(s) of the protein.. Experimental description: This study used tissue sections from mouse hippocampus.
Gene products: Cadm1

Annotated activities:
1. activity of Cadm1 [PMID 26687224]
   occurs in: presynaptic membrane (part of Schaffer collateral - CA1 synapse) [PMID 26687224]